# MetR regulon

Organism: Nitrosomonas europaea ATCC 19718
Source: RegPrecise 3
Regulator type: Transcription factor
Regulation mode: repressor (activator)
Size: 2 genes in 2 operons
Method: comparative genomics reconstruction; positions are relative to the first gene's start codon

Regulated operons:
Operon metE
  Site: ATGAAAATTATTCAT at -98 (score 5.4)
  metE (NE1436): 5-methyltetrahydropteroyltriglutamate--homocysteine methyltransferase (EC 2.1.1.14)
Operon metR
  Site: ATGAATAATTTTCAT at -17 (score 5.4)
  metR (NE1435): Homocysteine-responsive transcriptional regulator of methionine metabolism, LysR family

Biological process: Methionine biosynthesis
Effector: Homocysteine
Regulator family: LysR
Regulator locus tag: NE1435
Regulog: MetR - Various betaproteobacteria
